Glycerophospholipid metabolism in Clostridium luticellarii
Subsystem of Scott2024 - Genome-scale metabolic model of Clostridium luticellarii (BioModels MODEL2411260001), a genome-scale metabolic model of Clostridium luticellarii. It holds 2 reactions and 1 gene.
The model assigns no subsystems; reactions are grouped by the KEGG pathway of their KEGG reaction, so a group may be only a fragment of its pathway.

- CTP + Glycerol 3-phosphate + H+ => CDPglycerol + Diphosphate in the cytosol. Glycerol-3-phosphate cytidylyltransferase (EC 2.7.7.39), no gene assigned.
- Glycerol 3-phosphate + NADP+ <=> Dihydroxyacetone phosphate + H+ + NADPH in the cytosol. Glycerol-3-phosphate dehydrogenase (NADP) (EC 1.1.1.94), encoded by gpsA.